Relations of Homo sapiens KCNK7 in Comparative Toxicogenomics Database, through Pathway Commons

KCNK7 is affected by Arsenic [PMID 25304211]; aristolochic acid A [PMID 33212167]; benzo[a]pyrene [PMID 27901495]; copper(II) sulfate [PMID 19549813]; methotrexate [PMID 17400583]; ozone [PMID 35430440]; tebuconazole [PMID 30458266]; testosterone [PMID 33359661]; valproic acid [PMID 29154799].